a Lon protease performs dual activities including functioning as a chaperone to refold misfolded proteins and as a protease to degrade misfolded proteins
Inactivation of Lon protease reveals a link between mitochondrial unfolded protein stress and mitochondrial translation inhibition. Gautam Pareek, et al. Cell Death Dis. 2018 Dec;9(12):1168. PMC6281655, F1

a Lon protease performs dual activities including functioning as a chaperone to refold misfolded proteins and as a protease to degrade misfolded proteins. b Inactivation of Lon protease results in the accumulation of misfolded proteins, thereby activating the unfolded protein stress response pathway and inhibiting mitochondrial translation. The mechanism of translation inhibition is unknown
